P. gingivalis Kdo2-lipid A (penta-acylated, 4'-dephosphorylated) (cpd46244) in ModelSEED biochemistry

formula C109H197N2O35P, charge -4, mass 2126.721; SMILES CCCCCCCCCCCCCCCC(=O)O[C@H](CCCCCCCCCCCC(C)C)CC(=O)N[C@H]1[C@H](OC[C@H]2O[C@H](OP(=O)([O-])[O-])[C@H](NC(=O)C[C@H](O)CCCCCCCCCCCC(C)C)[C@@H](OC(=O)C[C@H](O)CCCCCCCCCCCCC)[C@@H]2O)O[C@H](CO[C@]2(C(=O)[O-])C[C@@H](O[C@]3(C(=O)[O-])C[C@@H](O)[C@@H](O)[C@@H]([C@H](O)CO)O3)[C@@H](O)[C@@H]([C@H](O)CO)O2)[C@@H](O)[C@@H]1OC(=O)C[C@H](O)CCCCCCCCCC(C)C; InChIKey FUDMGIXIZFRMGJ-BNUMJMAJSA-J

Synonyms: P. gingivalis Kdo2-lipid A (penta-acylated, 1-phosphorylated)

MetaCyc CPD-24245

Formed in:
- H2O + P. gingivalis Kdo2-lipid A (penta-acylated, bis-phosphorylated) <=> Phosphate + P. gingivalis Kdo2-lipid A (penta-acylated, 4'-dephosphorylated) (rxn59964)
Consumed in:
- H2O + P. gingivalis Kdo2-lipid A (penta-acylated, 4'-dephosphorylated) => H+ + P. gingivalis Kdo2-lipid A (3-deacylated, 4'-dephosphorylated) + (3R)-3-hydroxyhexadecanoate (rxn57163)
- H2O + P. gingivalis Kdo2-lipid A (penta-acylated, 4'-dephosphorylated) => H+ + P. gingivalis Kdo2-lipid A (3'-deacylated, 4'-dephosphorylated) + (3R)-3-hydroxy-13-methyltetradecanoate (rxn59048)
- H2O + P. gingivalis Kdo2-lipid A (penta-acylated, 4'-dephosphorylated) => Phosphate + P. gingivalis Kdo2-lipid A (penta-acylated, non-phosphorylated) (rxn60578)